4-iodoaniline
Homo sapiens, Comparative Toxicogenomics Database, MeSH C013067

Interactions in context:
- NAT1 protein results in increased acetylation of 4-iodoaniline (PMID 15627487)
- NAT2 protein results in increased acetylation of 4-iodoaniline (PMID 15627487)
